CLCA2: pathway-derived functional interactions
Reactome functional interaction network. Organism: Homo sapiens.

CLCA2 acts on [activation] ANO1, ANO10, ANO2, ANO3, ANO4, ANO5, ANO6, ANO7, ANO8, ANO9, BEST1, TTYH3.